Pre-B-cell leukemia transcription factor 1 (gene PBX1, UniProt P40424, HMDBP08155, locus 1q23); also called Homeobox protein PBX1, Homeobox protein PRL

Organism: Homo sapiens
Location: Nucleus (Probable)
General function: Involved in sequence-specific DNA binding transcription factor activity
Specific function: Binds the sequence 5'-ATCAATCAA-3'. Acts as a transcriptional activator of PF4 in complex with MEIS1. Converted into a potent transcriptional activator by the (1;19) translocation. May have a role in steroidogenesis and, subsequently, sexual development and differentiation
Domains: Homeobox (PF00046), PBC (PF03792)

Associated metabolites
Cyclic AMP

Gene Ontology
Component: nucleus; organelle; membrane-bounded organelle; intracellular membrane-bounded organelle
Function: sequence-specific dna binding transcription factor activity; binding; sequence-specific dna binding; dna binding; nucleic acid binding; transcription regulator activity
Process: regulation of transcription, dna-dependent; regulation of transcription; regulation of gene expression; regulation of macromolecule metabolic process; regulation of metabolic process; regulation of biological process; biological regulation

References
PMID 15489334, PMID 16710414, PMID 10825160, PMID 12609849, PMID 1682799, PMID 11267683, PMID 1967983, PMID 1671560, PMID 8327485, PMID 7910944, PMID 10052460